Endocrine Disruptors
Ovis aries, Comparative Toxicogenomics Database, MeSH D052244

Endocrine Disruptors results in decreased expression of mRNA:
- KISS1 (PMID 20019906)

Endocrine Disruptors results in decreased expression of protein:
- KISS1 (PMID 20019906)
